Organism: Homo sapiens
Source: OmniPath curated transcription factor targets

Targets, with the resources that list them (8):
- ATRIP (ATR interacting protein): KEGG
- ZNF225 (zinc finger protein 225): KEGG
- JAG1 (jagged canonical Notch ligand 1): KEGG
- PTGS2 (prostaglandin-endoperoxide synthase 2): KEGG
- RASD1 (ras related dexamethasone induced 1): KEGG
- IGFALS (insulin like growth factor binding protein acid labile subunit): KEGG
- SLC12A9 (solute carrier family 12 member 9): KEGG
- CDKN1A (cyclin dependent kinase inhibitor 1A): KEGG

Transcription factor: MAPK1 (mitogen-activated protein kinase 1)
